radial spoke head protein 3
KEGG ortholog K23965
Symbol: RSPH3

Diseases:
* Primary ciliary dyskinesia (H00564)

Functional classification:
* KEGG Orthology (KO) > Brite Hierarchies > Protein families: signaling and cellular processes > Cilium and associated proteins
* Cilium and associated proteins > Motile cilia and associated proteins > Radial spoke

Genes in model organisms:
* Homo sapiens (human): RSPH3
* Mus musculus (house mouse): Rsph3b, Rsph3a
* Drosophila melanogaster (fruit fly): Rsph3
* Rattus norvegicus (rat): Rsph3
* Danio rerio (zebrafish): rsph3

References:
* Jeanson L et al. RSPH3 Mutations Cause Primary Ciliary Dyskinesia with Central-Complex Defects and a Near Absence of Radial Spokes. Am J Hum Genet 97:153-62 (2015) doi:10.1016/j.ajhg.2015.05.004
